Cyclic photophosphorylation

Source: MetaCrop pathway diagram (crop plants)

Processes:
1. plastoquinone [chloroplast thylakoid] + 2 H+ [chloroplast] <=> 2 H+ [chloroplast thylakoid] + plastoquinol-1 [chloroplast thylakoid]
2. plastoquinone [chloroplast thylakoid] + 2 H+ [chloroplast thylakoid] + 2 reduced plastocyanin [chloroplast thylakoid] <=> plastoquinol-1 [chloroplast thylakoid] + 2 oxidized plastocyanin [chloroplast thylakoid]
   catalysed by: EC 1.10.99.1 (now EC 7.1.1.6) [chloroplast thylakoid]
3. 4 H+ [chloroplast] + ATP [chloroplast] <=> ADP [chloroplast] + 4 H+ [chloroplast thylakoid] + P [chloroplast]
   catalysed by: EC 3.6.3.14 (now EC 7.1.2.2) [chloroplast thylakoid]
4. 2 photons [chloroplast] + 2 reduced plastocyanin [chloroplast thylakoid] => 2 oxidized plastocyanin [chloroplast thylakoid]
   stimulated by: PSI [chloroplast thylakoid]
